# ABCC1
Organism: Homo sapiens

Complexes listed under this subunit:
1. ABCC1 x2 [PDB; PDB:8vux, PDB:8vt4]
2. HT_DM_Cluster79: SCAMP3, SCAMP1, SCAMP2, ABCC3, ABCC6, ATP2B1, ATP2B4, ABCC1, ATP2B2, ATP2B3, ALG11, SCAMP5, SLC35F5, ABCC2, SEC63 [Compleat; PMID 22036573]